Curated chemical-gene interactions, Comparative Toxicogenomics Database
Organism: Mus musculus

The compound results in increased expression of mRNA:
- Bcl2, Bcl2l1, Il2 (PMID 23578476)

The compound affects the expression of protein:
- Ifng, Il2, Il4 (PMID 23578476)

The compound affects the activity of protein:
- Casp3, Casp9 (PMID 23578476)

The compound results in increased phosphorylation of protein:
- Gsk3b (PMID 33764184)

The compound results in increased expression of protein:
- Nfe2l2 (PMID 31698019)

Interactions in context:
- the compound inhibits the reaction [Dietary Fats results in increased expression of ACACA mRNA] (PMID 26634892)
- the compound inhibits the reaction [Dietary Fats results in decreased expression of ACOX1 mRNA] (PMID 26634892)
- the compound inhibits the reaction [Glutamic Acid results in increased expression of ACSL4 protein] (PMID 31698019)
- the compound inhibits the reaction [Glucose results in increased expression of BAX protein] (PMID 33764184)
- the compound inhibits the reaction [Glucose results in decreased expression of BCL2 protein] (PMID 33764184)
- the compound promotes the reaction [RELA protein binds to BCL2 promoter] (PMID 23578476)
- the compound inhibits the reaction [Glucose results in increased cleavage of CASP3 protein] (PMID 33764184)
- 4-benzyl-2-methyl-1,2,4-thiadiazolidine-3,5-dione inhibits the reaction [the compound inhibits the reaction [Glucose results in decreased activity of CAT protein]] (PMID 33764184)
- the compound inhibits the reaction [Glucose results in decreased activity of CAT protein] (PMID 33764184)
- NFE2L2 protein affects the reaction [the compound inhibits the reaction [Glucose results in decreased activity of CAT protein]] (PMID 33764184)
- the compound inhibits the reaction [Dietary Fats results in decreased expression of CPT1A mRNA] (PMID 26634892)
- the compound inhibits the reaction [Dietary Fats results in increased expression of FASN mRNA] (PMID 26634892)
- [Glucose co-treated with the compound] affects the expression of GCLC mRNA (PMID 33764184)
- [Glucose co-treated with the compound] affects the expression of GCLM mRNA (PMID 33764184)
- the compound inhibits the reaction [Glutamic Acid results in decreased expression of GPX4 mRNA] (PMID 31698019)
- the compound inhibits the reaction [Glutamic Acid results in decreased expression of GPX4 protein] (PMID 31698019)
- the compound inhibits the reaction [Glucose results in decreased phosphorylation of GSK3B protein] (PMID 33764184)
- [the compound co-treated with Dietary Fats] results in increased expression of HMOX1 protein (PMID 26634892)
- the compound inhibits the reaction [Glutamic Acid results in decreased expression of HMOX1 protein] (PMID 31698019)
- the compound promotes the reaction [RELA protein binds to IL2 promoter] (PMID 23578476)
- the compound inhibits the reaction [Dietary Fats results in increased expression of IL6 mRNA] (PMID 26634892)
- the compound inhibits the reaction [Glucose results in decreased phosphorylation of MTOR protein] (PMID 33764184)
- 4-benzyl-2-methyl-1,2,4-thiadiazolidine-3,5-dione inhibits the reaction [[Glucose co-treated with the compound] affects the localization of NFE2L2 protein] (PMID 33764184)
- the compound affects the reaction [Glutamic Acid affects the localization of NFE2L2 protein] (PMID 31698019)
- [the compound co-treated with Dietary Fats] results in increased phosphorylation of NFE2L2 protein (PMID 26634892)
- [Glucose co-treated with the compound] affects the localization of NFE2L2 protein (PMID 33764184)
- [Glucose co-treated with the compound] affects the expression of PRDX1 mRNA (PMID 33764184)
- the compound inhibits the reaction [Dietary Fats results in increased expression of PTGS2 mRNA] (PMID 26634892)
- the compound inhibits the reaction [Glutamic Acid results in increased expression of PTGS2 mRNA] (PMID 31698019)
- the compound inhibits the reaction [Glutamic Acid results in increased expression of PTGS2 protein] (PMID 31698019)
- the compound inhibits the reaction [Glucose results in decreased phosphorylation of RPS6KB1 protein] (PMID 33764184)
- the compound inhibits the reaction [Glutamic Acid results in decreased expression of SLC40A1 protein] (PMID 31698019)
- the compound inhibits the reaction [Dietary Fats results in decreased expression of SOD1 mRNA] (PMID 26634892)
- the compound inhibits the reaction [Dietary Fats results in increased expression of SREBF1 mRNA] (PMID 26634892)
- the compound inhibits the reaction [Dietary Fats results in increased expression of TNF mRNA] (PMID 26634892)
- [Glucose co-treated with the compound] affects the expression of TXNRD1 mRNA (PMID 33764184)

Effects on cell and tissue processes:
- the compound inhibits the reaction [Glucose results in increased apoptotic process], in Myocytes, Cardiac, Cell Line (PMID 33764184)
- the compound inhibits the reaction [Dietary Fats results in decreased carnitine O-palmitoyltransferase activity], in Liver (PMID 26634892)
- the compound inhibits the reaction [Glutamic Acid results in increased cell death], in Hippocampus, Neurons, Cell Line (PMID 31698019)
- the compound inhibits the reaction [Glutamic Acid affects cellular iron ion homeostasis], in Hippocampus, Neurons, Cell Line (PMID 31698019)
- 4-benzyl-2-methyl-1,2,4-thiadiazolidine-3,5-dione inhibits the reaction [the compound inhibits the reaction [Glucose results in decreased cellular metabolic process]], in Myocytes, Cardiac, Cell Line (PMID 33764184)
- the compound inhibits the reaction [Glucose results in decreased cellular metabolic process], in Myocytes, Cardiac, Cell Line (PMID 33764184)
- the compound inhibits the reaction [Glutamic Acid results in decreased cellular metabolic process], in Hippocampus, Neurons, Cell Line (PMID 31698019)
- NFE2L2 protein affects the reaction [the compound inhibits the reaction [Glucose results in decreased cellular metabolic process]], in Myocytes, Cardiac, Cell Line (PMID 33764184)
- 4-benzyl-2-methyl-1,2,4-thiadiazolidine-3,5-dione inhibits the reaction [the compound inhibits the reaction [[Glucose results in increased detection of oxidative stress] which results in decreased activity of CAT protein]], in Myocytes, Cardiac, Cell Line (PMID 33764184)
- 4-benzyl-2-methyl-1,2,4-thiadiazolidine-3,5-dione inhibits the reaction [the compound inhibits the reaction [[Glucose results in increased detection of oxidative stress] which results in decreased superoxide dismutase activity]], in Myocytes, Cardiac, Cell Line (PMID 33764184)
- the compound inhibits the reaction [Glucose results in increased detection of oxidative stress], in Myocytes, Cardiac, Cell Line (PMID 33764184)
- the compound inhibits the reaction [[Glucose results in increased detection of oxidative stress] which results in decreased abundance of Glutathione], in Myocytes, Cardiac, Cell Line (PMID 33764184)
- the compound inhibits the reaction [[Glucose results in increased detection of oxidative stress] which results in decreased activity of CAT protein], in Myocytes, Cardiac, Cell Line (PMID 33764184)
- the compound inhibits the reaction [[Glucose results in increased detection of oxidative stress] which results in decreased superoxide dismutase activity], in Myocytes, Cardiac, Cell Line (PMID 33764184)
- the compound inhibits the reaction [[Glucose results in increased detection of oxidative stress] which results in increased abundance of Reactive Oxygen Species], in Myocytes, Cardiac, Cell Line (PMID 33764184)
- NFE2L2 protein affects the reaction [the compound inhibits the reaction [[Glucose results in increased detection of oxidative stress] which results in decreased abundance of Glutathione]], in Myocytes, Cardiac, Cell Line (PMID 33764184)
- NFE2L2 protein affects the reaction [the compound inhibits the reaction [[Glucose results in increased detection of oxidative stress] which results in decreased activity of CAT protein]], in Myocytes, Cardiac, Cell Line (PMID 33764184)
- NFE2L2 protein affects the reaction [the compound inhibits the reaction [[Glucose results in increased detection of oxidative stress] which results in decreased superoxide dismutase activity]], in Myocytes, Cardiac, Cell Line (PMID 33764184)
- NFE2L2 protein affects the reaction [the compound inhibits the reaction [[Glucose results in increased detection of oxidative stress] which results in increased abundance of Reactive Oxygen Species]], in Myocytes, Cardiac, Cell Line (PMID 33764184)
- the compound promotes the reaction [INS protein results in increased establishment of protein localization to plasma membrane], in 3T3-L1 Cells (PMID 30591588)
- the compound promotes the reaction [[INS protein results in increased establishment of protein localization to plasma membrane] which affects the localization of SLC2A4 protein], in 3T3-L1 Cells (PMID 30591588)
- the compound inhibits the reaction [[Glutamic Acid affects glutathione metabolic process] which results in decreased abundance of Glutathione], in Hippocampus, Neurons, Cell Line (PMID 31698019)
- the compound inhibits the reaction [Glutamic Acid results in decreased glutathione peroxidase activity], in Hippocampus, Neurons, Cell Line (PMID 31698019)
- 4-benzyl-2-methyl-1,2,4-thiadiazolidine-3,5-dione inhibits the reaction [the compound inhibits the reaction [Glucose results in increased lactate dehydrogenase activity]], in Myocytes, Cardiac, Cell Line, Extracellular Fluid (PMID 33764184)
- the compound inhibits the reaction [Glucose results in increased lactate dehydrogenase activity], in Myocytes, Cardiac, Cell Line, Extracellular Fluid (PMID 33764184)
- NFE2L2 protein affects the reaction [the compound inhibits the reaction [Glucose results in increased lactate dehydrogenase activity]], in Myocytes, Cardiac, Cell Line, Extracellular Fluid (PMID 33764184)
- the compound inhibits the reaction [Dietary Fats results in increased leukocyte migration involved in inflammatory response], in Liver (PMID 26634892)
- the compound inhibits the reaction [[Glutamic Acid affects lipid catabolic process] which results in increased abundance of Malondialdehyde], in Hippocampus, Neurons, Cell Line (PMID 31698019)
- the compound inhibits the reaction [Glutamic Acid affects neuron cellular homeostasis], in Hippocampus, Neurons, Cell Line (PMID 31698019)
- 4-benzyl-2-methyl-1,2,4-thiadiazolidine-3,5-dione inhibits the reaction [[[Glucose co-treated with the compound] affects protein import into nucleus] which affects the import of NFE2L2 protein], in Myocytes, Cardiac, Cell Line, Cell Nucleus (PMID 33764184)
- [Glucose co-treated with the compound] affects protein import into nucleus, in Myocytes, Cardiac, Cell Line, Cell Nucleus (PMID 33764184)
- [[Glucose co-treated with the compound] affects protein import into nucleus] which affects the import of NFE2L2 protein, in Myocytes, Cardiac, Cell Line, Cell Nucleus (PMID 33764184)
- the compound inhibits the reaction [[Glutamic Acid affects reactive oxygen species metabolic process] which results in increased abundance of Reactive Oxygen Species], in Hippocampus, Neurons, Cell Line (PMID 31698019)
- the compound inhibits the reaction [Glucose affects regulation of mitochondrial membrane potential], in Myocytes, Cardiac, Cell Line, Mitochondria (PMID 33764184)
- the compound inhibits the reaction [Glucose results in increased release of cytochrome c from mitochondria], in Myocytes, Cardiac, Cell Line (PMID 33764184)
- 4-benzyl-2-methyl-1,2,4-thiadiazolidine-3,5-dione inhibits the reaction [the compound inhibits the reaction [Glucose results in decreased superoxide dismutase activity]], in Myocytes, Cardiac, Cell Line (PMID 33764184)
- the compound inhibits the reaction [Dietary Fats results in decreased superoxide dismutase activity], in Liver (PMID 26634892)
- the compound inhibits the reaction [Glucose results in decreased superoxide dismutase activity], in Myocytes, Cardiac, Cell Line (PMID 33764184)
- the compound inhibits the reaction [Glutamic Acid results in decreased superoxide dismutase activity], in Hippocampus, Neurons, Cell Line (PMID 31698019)
- NFE2L2 protein affects the reaction [the compound inhibits the reaction [Glucose results in decreased superoxide dismutase activity]], in Myocytes, Cardiac, Cell Line (PMID 33764184)
- the compound inhibits the reaction [Dietary Fats results in increased triglyceride biosynthetic process], in Liver (PMID 26634892)

Compound: gastrodin (MeSH C045345)
